Reconstruction of the metabolic pathway associated with VFAs formation and arginine biosynthesis between warm and cold seasons
Multi-omics insights into the energy compensation of rumen microbiota of grazing yaks in cold season. Jie Bai, et al. Front Microbiol. 2024;15(NA). PMC11496799, F3

Reconstruction of the metabolic pathway associated with VFAs formation and arginine biosynthesis between warm and cold seasons. The red KO in parentheses indicates enrichment in cold season yaks. The metabolic pathway for VFAs formation is referenced from Zhang et al. (2016). The metabolic pathway for arginine biosynthesis is referenced from Guo et al. (2021)
